Drug group: Antitubercular
KEGG drug group DG01966

Class:
Antibacterial

Members:
Rifamycin antibiotic
DG00639  Rifampicin
D00211  Rifampin (USP); Rifampicin (JP19/INN)  <JP/US>
D08479  Rifampicin sodium
DG00640  Rifamycin
D02549  Rifamycin (USAN/INN)
D08480  Rifamycin sodium (USAN)
D00424  Rifabutin (JAN/USP/INN)  <JP/US>
D00879  Rifapentine (USAN/INN)  <US>
D02554  Rifaximin (JAN/USAN/INN)  <JP/US>
D02550  Rifalazil (USAN/INN)
D02551  Rifametane (USAN/INN)
D02552  Rifamexil (USAN/INN)
D02553  Rifamide (USAN)
Thiocarbamide derivative
D01195  Prothionamide (JP19); Protionamide (INN)
D07246  Tiocarlide (INN)
D00591  Ethionamide (JP19/USP/INN)  <JP>
D08584  Thioacetazone (INN)
Pyrazinamide derivative
D00144  Pyrazinamide (JP19/USP/INN)  <JP/US>
D07248  Morinamide (INN)
Aminosalicylic acid
D00162  Aminosalicylic acid (USP)
D00875  Aminosalicylate sodium (USP)
D05460  Phenyl aminosalicylate (USAN); Fenamisal (INN)
Para-aminosalicylate
D03368  Calcium para-aminosalicylate (JP19)  <JP>
D01643  Aluminoparaaminosalicylate calcium hydrate (JAN)  <JP>
D00877  Cycloserine (JP19/USP/INN)  <JP/US>
Enviomycin
D07897  Enviomycin (INN)
D03278  Enviomycin sulfate (JP19)
Capreomycin
D07607  Capreomycin (INN)
D00135  Capreomycin sulfate (JAN/USP)
Isoniazid
D00346  Isoniazid (JP19/USP/INN)  <JP/US>
D01501  Isoniazid calcium pyruvinate (JAN)
D02002  Isoniazid sodium methanesulfonate hydrate (JAN)
D09773  Isoniazid glucuronate sodium (JAN)
Ethambutol
D07925  Ethambutol (INN)
D00878  Ethambutol hydrochloride (JP19/USP)  <JP/US>
D07247  Terizidone (INN)
Bedaquiline
D09872  Bedaquiline (USAN/INN)
D09873  Bedaquiline fumarate (JAN/USAN)  <JP/US>
D09785  Delamanid (JAN/USAN)  <JP>
D10722  Pretomanid (USAN/INN)  <US>
Streptomycin
D08531  Streptomycin (INN)
D01350  Streptomycin sulfate (JP19/USP)  <JP/US>
Kanamycin
C00304  Kanamycin
D00866  Kanamycin sulfate (USP); Kanamycin monosulfate (JP19)  <JP>
D03262  Kanamycin sulfate (JP19)  <JP>
Levofloxacin
D08120  Levofloxacin (INN)
D00588  Levofloxacin (USP); Levofloxacin hydrate (JP19)  <JP/US>
